Regulon: Veis_0044 regulon
Organism: Verminephrobacter eiseniae EF01-2
Source: RegPrecise 3
Regulator type: Transcription factor
Size: 8 genes in 3 operons
Method: comparative genomics reconstruction; positions are relative to the first gene's start codon
Regulator family: GntR/MocR
Regulator locus tag: Veis_0044
Regulog: Veis_0044 - Comamonadaceae

Regulated operons:
Operon Veis_0044
  Site: AATTGGCCCC-(14)-TAATGGACAT-(6)-GGGGCCAGAT at -26 (score 10.4)
  Veis_0044: Transcriptional regulator, GntR family domain
Operon iolE
  Site: AACTGGCTCC-(14)-TTCTGGAGCT-(6)-AGAACCAAGG at -158 (score 13.5)
  iolE (Veis_0043): Inosose dehydratase (EC 4.2.1.44)
Operon rbsB-araH-Veis_0047-COG2120-iolE-mviM
  Site: ATCTGGCCCC-(14)-TACTGGACCT-(6)-GGGGCCAATT at -153 (score 12.6)
  rbsB (Veis_0045): Sugar ABC transporter, periplasmic sugar-binding protein
  araH (Veis_0046): Permease protein of sugar ABC transporter
  Veis_0047: Sugar ABC transporter, ATP-binding protein
  COG2120 (Veis_0048): LmbE family protein
  iolE (Veis_0049): Inosose isomerase (EC 5.3.99.-)
  mviM (Veis_0050): Myo-inositol 2-dehydrogenase (EC 1.1.1.18)
